Organism: Homo sapiens

Ligands in cell-cell communication lists:
- APOE (Apolipoprotein E): listed by Baccin 2019 (via LIANA), CellTalkDB, Cellinker (via LIANA), ConnectomeDB2025, EMBRACE (via LIANA), ICELLNET v2, LIANA consensus, LRdb, NicheNet v1, NicheNet v2, OmniPath ligrecextra, Ramilowski 2015, connectomeDB2020, iTALK; secreted ligand; literature supported; predicted; PMID 12138091
- PTDSS1 (Phosphatidylserine synthase 1): listed by Baccin 2019 (via LIANA), EMBRACE (via LIANA), HPMR (via LIANA), LIANA consensus, LRdb, NicheNet v1, NicheNet v2, OmniPath ligrecextra, Ramilowski 2015, Raredon 2019, connectomeDB2020, iTALK; plasma membrane ligand; literature supported; stimulation; Intracellular trafficking; PMID 8999945, 12016218
- SAA1 (Serum amyloid A-1 protein): listed by CellTalkDB, ConnectomeDB2025, LIANA consensus, LRdb, NicheNet v1, NicheNet v2, OmniPath ligrecextra, Ramilowski 2015, iTALK; inferred from the human pair; putative; predicted; stimulation; PMID 15576377, 15561721
- THBS1 (Thrombospondin-1): listed by CellTalkDB, EMBRACE (via LIANA), LIANA consensus, LRdb, OmniPath ligrecextra, Ramilowski 2015, iTALK; putative; PMID 32196115
- APOA1 (Apolipoprotein A-I): listed by ConnectomeDB2025, NicheNet v1; predicted; PMID 38479648
- APOB (Apolipoprotein B-100): listed by ConnectomeDB2025, NicheNet v1; predicted; PMID 23812625
- Cholesterol: listed by MEBOCOST; metabolite receptor; PMID 17379624, 24253048, 29772548, 29285103, 24928939, 23510561, 20926582, 32591337, 24334872, 29516118, 18542840, 26754576, 25245032, 18276752, 25504870, 20064494, 29092018, 31753053, 31017097
- HLA-DRA (HLA class II histocompatibility antigen, DR alpha chain): listed by NicheNet v1; predicted
- alpha-Tocopherol: listed by MEBOCOST; metabolite receptor

Receptor: SCARB1
Protein name: Scavenger receptor class B member 1